Enzyme: N-hydroxyputrescine acetyltransferase
EC 2.3.1.316
Class: Transferases > Acyltransferases > Transferring groups other than aminoacyl groups
Systematic name: acetyl-CoA:N-hydroxyputrescine N-acetyltransferase
Also called: fbsK (gene name)

[Reaction]
acetyl-CoA + N-hydroxyputrescine = N1-acetyl-N1-hydroxyputrescine + CoA

[Reactions in KEGG]
Acetyl-CoA + N-Hydroxyputrescine <=> N1-Acetyl-N1-hydroxyputrescine + CoA (R13301)

[Substrates]
acetyl-CoA; N-hydroxyputrescine

[Products]
N1-acetyl-N1-hydroxyputrescine; CoA

[Comment]
The enzyme, characterized from the bacterium Acinetobacter baumannii ATCC 17978, participates in the biosynthesis of fimsbactin siderophores.

[Orthologs]
N-hydroxyputrescine acetyltransferase (fbsK, K27489)

[History]
EC 2.3.1.316 created 2024

[References]
Proschak A et al. Structure and biosynthesis of fimsbactins A-F, siderophores from Acinetobacter baumannii and Acinetobacter baylyi. Chembiochem 14:633-8 (2013) PMID:23456955
Yang J and Wencewicz TA. In Vitro Reconstitution of Fimsbactin Biosynthesis from Acinetobacter baumannii. ACS Chem Biol 17:2923-2935 (2022) PMID:36122366
